Pathway: acetyl-CoA biosynthesis
Organism: Bacillus velezensis (strain DSM 23117 / BGSC 10A6 / LMG 26770 / FZB42) (Bacillus amyloliquefaciens subsp. plantarum)

Class: Metabolic intermediate biosynthesis

Sub-pathway: acetyl-CoA from acetate
Step 1 of 2: Acetate kinase, gene ackA (RBAM_026400), UniProt A7Z7M2, EC 2.7.2.1
  acetate + ATP = acetyl phosphate + ADP [RHEA:11352]
  Cofactors: Mg(2+), Mn(2+)
  Location: Cytoplasm
  Evidence for the pathway: by sequence model
